A KEGG ortholog group

Diseases:
  Retinitis pigmentosa (H00527)

Functional classification:
  KEGG Orthology (KO) > Brite Hierarchies > Protein families: genetic information processing > Membrane trafficking
  KEGG Orthology (KO) > Brite Hierarchies > Protein families: signaling and cellular processes > Transporters
  Membrane trafficking > Autophagy > ER-phagy > ER stress-related proteins
  Transporters > Other transporters > Pores ion channels

Name of this ortholog: chloride channel CLIC-like protein 1
KEGG ortholog K22188
Symbol: CLCC1

Genes in model organisms:
  Homo sapiens (human): CLCC1
  Mus musculus (house mouse): Clcc1
  Rattus norvegicus (rat): Clcc1
  Danio rerio (zebrafish): clcc1

Cross-references:
  GO: 0005254
  TC: 1.A.36.1

References:
  Nagasawa M et al. Identification of a novel chloride channel expressed in the endoplasmic reticulum, golgi apparatus, and nucleus. J Biol Chem 276:20413-8 (2001) PMID:11279057
